An enzyme

Reaction:
(1) 2 ATP + 2 cob(II)alamin + a reduced flavoprotein = 2 triphosphate + 2 adenosylcob(III)alamin + an oxidized flavoprotein (overall reaction)
(1a) 2 cob(II)alamin + 2 [this enzyme] = 2 [this enzyme]-cob(II)alamin
(1b) a reduced flavoprotein + 2 [this enzyme]-cob(II)alamin = an oxidized flavoprotein + 2 [this enzyme]-cob(I)alamin (spontaneous)
(1c) 2 ATP + 2 [this enzyme]-cob(I)alamin = 2 triphosphate + 2 adenosylcob(III)alamin + 2 [this enzyme]
(2) 2 ATP + 2 cob(II)yrinic acid a,c-diamide + a reduced flavoprotein = 2 triphosphate + 2 adenosylcob(III)yrinic acid a,c-diamide + an oxidized flavoprotein (overall reaction)
(2a) 2 cob(II)yrinic acid a,c-diamide + 2 [this enzyme] = 2 [this enzyme]-cob(II)yrinic acid a,c-diamide
(2b) a reduced flavoprotein + 2 [this enzyme]-cob(II)yrinic acid a,c-diamide = an oxidized flavoprotein + 2 [this enzyme]-cob(I)yrinic acid a,c-diamide (spontaneous)
(2c) 2 ATP + 2 [this enzyme]-cob(I)yrinic acid a,c-diamide = 2 triphosphate + 2 adenosylcob(III)yrinic acid a,c-diamide + 2 [this enzyme]

Reactions in KEGG:
ATP + Cob(I)alamin <=> Triphosphate + Cobamide coenzyme (R01492)
Cob(I)yrinate a,c diamide + ATP <=> Adenosyl cobyrinate a,c diamide + Triphosphate (R05220)
ATP + Cobinamide <=> Triphosphate + Adenosyl cobinamide (R07268)
2 ATP + 2 Cob(II)alamin + [Reduced NADPH---hemoprotein reductase] <=> 2 Triphosphate + 2 Cobamide coenzyme + [Oxidized NADPH---hemoprotein reductase] (R12183)
2 ATP + 2 Cob(II)yrinate a,c diamide + [Reduced NADPH---hemoprotein reductase] <=> 2 Triphosphate + 2 Adenosyl cobyrinate a,c diamide + [Oxidized NADPH---hemoprotein reductase] (R12184)

Substrates:
ATP; cob(II)alamin; reduced flavoprotein; [this enzyme]; [this enzyme]-cob(II)alamin; [this enzyme]-cob(I)alamin; cob(II)yrinic acid a,c-diamide; [this enzyme]-cob(II)yrinic acid a,c-diamide; [this enzyme]-cob(I)yrinic acid a,c-diamide

Products:
triphosphate; adenosylcob(III)alamin; oxidized flavoprotein; [this enzyme]-cob(II)alamin; [this enzyme]-cob(I)alamin (spontaneous); [this enzyme]; adenosylcob(III)yrinic acid a,c-diamide; [this enzyme]-cob(II)yrinic acid a,c-diamide; [this enzyme]-cob(I)yrinic acid a,c-diamide (spontaneous)

Pathways:
Porphyrin metabolism (map00860)
Metabolic pathways (map01100)

Name of this enzyme: corrinoid adenosyltransferase
EC 2.5.1.17
Class: Transferases > Transferring alkyl or aryl groups, other than methyl groups > Transferring alkyl or aryl groups, other than methyl groups (only sub-subclass identified to date)
Systematic name: ATP:cob(II)alamin Cobeta-adenosyltransferase
Also called: MMAB (gene name); cobA (gene name); cobO (gene name); pduO (gene name); ATP:corrinoid adenosyltransferase; cob(I)alamin adenosyltransferase; aquacob(I)alamin adenosyltransferase; aquocob(I)alamin vitamin B12s adenosyltransferase; ATP:cob(I)alamin Cobeta-adenosyltransferase; ATP:cob(I)yrinic acid-a,c-diamide Cobeta-adenosyltransferase; cob(I)yrinic acid a,c-diamide adenosyltransferase

Comment:
The corrinoid adenosylation pathway comprises three steps: (i) reduction of Co(III) within the corrinoid to Co(II) by a one-electron transfer. This can occur non-enzymically in the presence of dihydroflavin nucleotides or reduced flavoproteins [3]. (ii) Co(II) is bound by corrinoid adenosyltransferase, resulting in displacement of the lower axial ligand by an aromatic residue. The reduction potential of the 4-coordinate Co(II) intermediate is raised by ~250 mV compared with the free compound, bringing it to within physiological range. This is followed by a second single-electron transfer from either free dihydroflavins or the reduced flavin cofactor of flavoproteins, resulting in reduction to Co(I) [7]. (iii) the Co(I) conducts a nucleophilic attack on the adenosyl moiety of ATP, resulting in transfer of the deoxyadenosyl group and oxidation of the cobalt atom to Co(III) state. Three types of corrinoid adenosyltransferases, not related by sequence, have been described. In the anaerobic bacterium Salmonella enterica they are encoded by the cobA gene (a housekeeping enzyme involved in both the de novo biosynthesis and the salvage of adenosylcobalamin), the pduO gene (involved in (S)-propane-1,2-diol utilization), and the eutT gene (involved in ethanolamine utilization). Since EutT hydrolyses triphosphate to diphosphate and phosphate during catalysis, it is classified as a separate enzyme. The mammalian enzyme belongs to the PduO type. The enzyme can act on other corrinoids, such as cob(II)inamide.

Orthologs:
cob(I)alamin adenosyltransferase (cobA, btuR, K19221): E. coli btuR
cob(I)alamin adenosyltransferase (MMAB, pduO, K00798): human MMAB

History:
EC 2.5.1.17 created 1972, modified 2004, modified 2018

References:
Vitols E et al. Enzymatic conversion of vitamin B-12s to a cobamide coenzyme, alpha-(5,6-dimethylbenzimidazolyl)deoxyadenosylcobamide (adenosyl-B-12). J Biol Chem 241:1455-61 (1966) PMID:5946606
Bauer CB et al. Three-dimensional structure of ATP:corrinoid adenosyltransferase from Salmonella typhimurium in its free state, complexed with MgATP, or complexed with hydroxycobalamin and MgATP. Biochemistry 40:361-74 (2001) PMID:11148030
Fonseca MV and Escalante-Semerena JC. Reduction of Cob(III)alamin to Cob(II)alamin in Salmonella enterica serovar typhimurium LT2. J Bacteriol 182:4304-9 (2000) PMID:10894741
Fonseca MV and Escalante-Semerena JC. An in vitro reducing system for the enzymic conversion of cobalamin to adenosylcobalamin. J Biol Chem 276:32101-8 (2001) PMID:11408479
Suh S and Escalante-Semerena JC. Purification and initial characterization of the ATP:corrinoid adenosyltransferase encoded by the cobA gene of Salmonella typhimurium. J Bacteriol 177:921-5 (1995) PMID:7860601
Mera PE et al. Residue Phe112 of the human-type corrinoid adenosyltransferase (PduO) enzyme of Lactobacillus reuteri is critical to the formation of the four-coordinate Co(II)  corrinoid substrate and to the activity of the enzyme. Biochemistry 48:3138-45 (2009) PMID:19236001
Mera PE and Escalante-Semerena JC. Dihydroflavin-driven adenosylation of 4-coordinate Co(II) corrinoids: are cobalamin reductases enzymes or electron transfer proteins? J Biol Chem 285:2911-7 (2010) PMID:19933577
